MNXR206791: reaction in the MetaNetX namespace

Reaction: rosuvastatin (MNXM1368486) [side 1] + H(+) (MNXM1) [side 2] + ADP (MNXM40333) [side 2] + phosphate (MNXM9) [side 2] = rosuvastatin (MNXM1368486) [side 2] + ATP (MNXM3) [side 2] + H2O (WATER) [side 2]
Mass and charge balanced. Transport between compartments.
Compounds:
- rosuvastatin (MNXM1368486; chebi:38545), C22H28FN3O6S, charge 0, SMILES CC(C)C1=NC(N(C)S(C)(=O)=O)=NC(C2=CC=C(F)C=C2)=C1/C=C/[C@@H](O)C[C@@H](O)CC(=O)O
- H(+) (MNXM1; mnx:PROTON), H, charge 1, SMILES [H+]
- ADP (MNXM40333; chebi:456216), C10H12N5O10P2, charge -3, SMILES NC1=NC=NC2=C1N=CN2[C@@H]1O[C@H](COP(=O)([O-])OP(=O)([O-])[O-])[C@@H](O)[C@H]1O
- phosphate (MNXM9; chebi:43474), HO4P, charge -2, SMILES [H]OP(=O)([O-])[O-]
- ATP (MNXM3; chebi:30616), C10H12N5O13P3, charge -4, SMILES NC1=NC=NC2=C1N=CN2[C@@H]1O[C@H](COP(=O)([O-])OP(=O)([O-])OP(=O)([O-])[O-])[C@@H](O)[C@H]1O
- H2O (WATER; mnx:WATER), H2O, charge 0, SMILES [H]O[H]

The same reaction in each source database:
- VMH RSVATPtu: Water [cytosol] + ATP [cytosol] + rosuvastatin [cytosol] => h [cytosol] + ADP [cytosol] + hydrogenphosphate [cytosol] + rosuvastatin [extracellular]
